ribitol 2-dehydrogenase
Rhea reaction RHEA:20053

Enzyme classification: EC 1.1.1.56, ribitol 2-dehydrogenase
Equation: ribitol + NAD(+) = D-ribulose + NADH + H(+)
Left side:
- ribitol: CHEBI:15963; formula C5H12O5, charge 0; SMILES OC[C@@H](O)[C@@H](O)[C@@H](O)CO
- NAD(+) [NAD(1−)]: CHEBI:57540; formula C21H26N7O14P2, charge -1; SMILES NC(=O)c1ccc[n+]([C@@H]2O[C@H](COP(=O)([O-])OP(=O)([O-])OC[C@H]3O[C@@H](n4cnc5c(N)ncnc54)[C@H](O)[C@@H]3O)[C@@H](O)[C@H]2O)c1
Right side:
- D-ribulose: CHEBI:17173; formula C5H10O5, charge 0; SMILES O=C(CO)[C@H](O)[C@H](O)CO
- NADH [NADH(2−)]: CHEBI:57945; formula C21H27N7O14P2, charge -2; SMILES NC(=O)C1=CN([C@@H]2O[C@H](COP(=O)([O-])OP(=O)([O-])OC[C@H]3O[C@@H](n4cnc5c(N)ncnc54)[C@H](O)[C@@H]3O)[C@@H](O)[C@H]2O)C=CC1
- H(+) [hydron]: CHEBI:15378; formula H, charge 1; SMILES [H+]
Reaction SMILES (left to right): OC[C@@H](O)[C@@H](O)[C@@H](O)CO.NC(=O)C1=CC=C[N+]([C@@H]2O[C@H](COP(=O)([O-])OP(=O)([O-])OC[C@H]3O[C@@H](N4C=NC5=C4N=CN=C5N)[C@H](O)[C@@H]3O)[C@@H](O)[C@H]2O)=C1>>O=C(CO)[C@H](O)[C@H](O)CO.NC(=O)C1=CN([C@@H]2O[C@H](COP(=O)([O-])OP(=O)([O-])OC[C@H]3O[C@@H](N4C=NC5=C4N=CN=C5N)[C@H](O)[C@@H]3O)[C@@H](O)[C@H]2O)C=CC1.[H+]
Status: approved, chemically balanced.
Gene Ontology function: GO:0050255 ribitol 2-dehydrogenase (NAD+) activity
Cross-references: MetaCyc RIBITOL-2-DEHYDROGENASE-RXN; KEGG R01895

Enzymes curated in Swiss-Prot (3 proteins, 3 organisms):
- Arabidopsis thaliana (Mouse-ear cress): SDH, Sorbitol dehydrogenase (Q9FJ95; experimental; PMID:23498864)
- Homo sapiens (Human): SORD, Sorbitol dehydrogenase (Q00796; experimental; PMID:3365415)
- Klebsiella aerogenes (Enterobacter aerogenes): rbtD, Ribitol 2-dehydrogenase (P00335)

Literature: PMID:13786517, PMID:25837508, PMID:22344653
